Regulon: LexA regulon
Species: Clostridium nexile DSM 1787
Database: RegPrecise 3
Biological process: SOS response
Effector: DNA damage
Regulator family: LexA
Regulator locus tag: CLONEX_01664
Regulog: LexA - Clostridia-3
Regulator type: Transcription factor
Regulation mode: repressor
Size: 6 genes in 4 operons
Method: comparative genomics reconstruction; positions are relative to the first gene's start codon

Regulated operons:
- recA-recX. Site: ACGAACATAAGTTCGC at -19 (score 5.2). Genes: recA (CLONEX_03018): Recombination protein A; recX (CLONEX_03017): regulatory protein RecX.
- lexA. Sites: CCGAACAACTGTTCTT at -163 (score 4.9); AAGAACAAATGTTTGT at -130 (score 5.2); ACGAACATATTTTCTA at -94 (score 5). Genes: lexA (CLONEX_01664): SOS-response repressor and protease LexA (EC 3.4.21.88).
- COG4277-BACPEC_02112. Site: GCAAACATCTGTTCTG at -67 (score 4.6). Genes: COG4277 (CLONEX_00280): Predicted DNA-binding protein with the Helix-hairpin-helix motif; BACPEC_02112 (CLONEX_00279): Uracil-DNA glycosylase, family 1.
- PF01476. Sites: TAGAAAATATGTTCGT at -126 (score 5); ACAAACATTTGTTCTT at -90 (score 5.2); AAGAACAGTTGTTCGG at -57 (score 4.9). Genes: PF01476 (CLONEX_01663): Peptidoglycan-binding lysin domain.
